Reactions of EC class 1.10.5 outside named pathways (BKMS-react)

- ribosyldihydronicotinamide dehydrogenase (quinone) (EC 1.10.5.1): 1-(beta-D-ribofuranosyl)-1,4-dihydronicotinamide + a quinone = 1-(beta-D-ribofuranosyl)nicotinamide + a quinol
   note: natural substrates
   ids: KEGG R07361; MetaCyc 1.10.99.2-RXN; BRENDA BR48595
- ribosyldihydronicotinamide dehydrogenase (quinone) (EC 1.10.5.1): 1-(beta-D-ribofuranosyl)-1,4-dihydronicotinamide + menadione = 1-(beta-D-ribofuranosyl)nicotinamide + menadiol
   note: natural substrates
   ids: SABIO-RK 15040; BRENDA BS424438
- ribosyldihydronicotinamide dehydrogenase (quinone) (EC 1.10.5.1): 1-(beta-D-ribofuranosyl)-1,4-dihydronicotinamide + co-enzyme Q = 1-(beta-D-ribofuranosyl)nicotinamide + reduced co-enzyme Q
   note: natural substrates, protein
   ids: BRENDA BS424437